Regulatory module: Module M16: carbohydrate transport
Species: Escherichia coli str. K-12 substr. MG1655
Database: Abasy Atlas
Enriched processes: carbohydrate transport (GO:0008643, q = 5.5e-03); D-allose catabolic process (GO:0019316, q = 1.0e-04); cellular carbohydrate metabolic process (GO:0044262, q = 4.6e-02)
Method: natural decomposition of the regulatory network into locally independent modules

Genes:
- alsA: D-allose ABC transporter - ATP binding subunit
- alsB: D-allose ABC transporter - periplasmic binding protein
- alsC: D-allose ABC transporter - membrane subunit
- alsE: allulose-6-phosphate 3-epimerase
- rpiB: allose-6-phosphate isomerase / ribose-5-phosphate isomerase B monomer
- rpiR: AlsR DNA-binding transcriptional repressor
